A lipid-related gene of Danio rerio (LIPID MAPS Proteome Database).

Similarity: Belongs to the membrane-bound acyltransferase family. Sterol o-acyltransferase subfamily.
Subcellular Location: Endoplasmic reticulum membrane ; Multi-pass membrane protein .
GO function: O-acyltransferase activity (IEA)
GO process: response to yeast (IDA)
GO component: endoplasmic reticulum membrane (IEA); integral component of membrane (IEA)
Domains: Membrane bound O-acyl transferase, MBOAT; Sterol O-acyltransferase, ACAT/DAG/ARE types

This is dgat1b, diacylglycerol O-acyltransferase 1b (Danio rerio).